Reaction: 2'-hydroxygenistein (MNXM101549) + oxidized [NADPH--hemoprotein reductase] (MNXM1090406) + H2O (WATER) = reduced [NADPH--hemoprotein reductase] (MNXM1090405) + genistein (MNXM1476) + O2 (MNXM735438)
Not balanced or not checked.

The same reaction in each source database:
- Rhea: genistein + reduced [NADPH--hemoprotein reductase] + O2 = 2'-hydroxygenistein + oxidized [NADPH--hemoprotein reductase] + H2O + H(+)

Names: isoflavone 2'-hydroxylase
EC numbers: 1.14.14.90 (isoflavone 2'-hydroxylase)
Source identifiers: Rhea 56108
MetaNetX MNXR170643
